Polr1d (MGI:MGI:108403)
GO-CAM causal activity model. Organism: Mus musculus.

Annotated activities:
- Polr1d has protein binding; input Polr1a [physical interaction: PMID 15226435]
Other statements:
- Polr1d (part of RNA polymerase I complex) [direct assay: PMID 15226435]